Olfr876 (MGI:MGI:3030710)
GO-CAM causal activity model. Organism: Mus musculus.

Annotated activities:
- Or8b12c acts causally upstream of or within sensory perception of smell [sequence alignment: PMID 14611657]
- Or8b12c acts causally upstream of or within G protein-coupled receptor signaling pathway [sequence alignment: PMID 14611657]
- Or8b12c has olfactory receptor activity [sequence alignment: PMID 14611657]
Other statements:
- Or8b12c (located in membrane) [sequence alignment: PMID 14611657]